Target: TRIM15
Organism: Homo sapiens
Identifier: Q9C019
Protein name: E3 ubiquitin-protein ligase TRIM15

Regulation collected from pathway and interaction resources:
BIRC6+RPS27A complex activates TRIM15 [SIGNOR; PMID 34199813]
BIRC6+UBA52 complex activates TRIM15 [SIGNOR; PMID 34199813]
BIRC6+UBB complex activates TRIM15 [SIGNOR; PMID 34199813]
BIRC6+UBC complex activates TRIM15 [SIGNOR; PMID 34199813]
RPS27A+UBE2A complex activates TRIM15 [SIGNOR; PMID 34199813]
RPS27A+UBE2B complex activates TRIM15 [SIGNOR; PMID 34199813]
RPS27A+UBE2C complex activates TRIM15 [SIGNOR; PMID 34199813]
RPS27A+UBE2D1 complex activates TRIM15 [SIGNOR; PMID 34199813]
RPS27A+UBE2D2 complex activates TRIM15 [SIGNOR; PMID 34199813]
RPS27A+UBE2D3 complex activates TRIM15 [SIGNOR; PMID 34199813]
RPS27A+UBE2D4 complex activates TRIM15 [SIGNOR; PMID 34199813]
RPS27A+UBE2E1 complex activates TRIM15 [SIGNOR; PMID 34199813]
RPS27A+UBE2E2 complex activates TRIM15 [SIGNOR; PMID 34199813]
RPS27A+UBE2E3 complex activates TRIM15 [SIGNOR; PMID 34199813]
RPS27A+UBE2G1 complex activates TRIM15 [SIGNOR; PMID 34199813]
RPS27A+UBE2G2 complex activates TRIM15 [SIGNOR; PMID 34199813]
RPS27A+UBE2H complex activates TRIM15 [SIGNOR; PMID 34199813]
RPS27A+UBE2I complex activates TRIM15 [SIGNOR; PMID 34199813]
RPS27A+UBE2J1 complex activates TRIM15 [SIGNOR; PMID 34199813]
RPS27A+UBE2J2 complex activates TRIM15 [SIGNOR; PMID 34199813]
RPS27A+UBE2K complex activates TRIM15 [SIGNOR; PMID 34199813]
RPS27A+UBE2L3 complex activates TRIM15 [SIGNOR; PMID 34199813]
RPS27A+UBE2L5 complex activates TRIM15 [SIGNOR; PMID 34199813]
RPS27A+UBE2L6 complex activates TRIM15 [SIGNOR; PMID 34199813]
RPS27A+UBE2M complex activates TRIM15 [SIGNOR; PMID 34199813]
RPS27A+UBE2N complex activates TRIM15 [SIGNOR; PMID 34199813]
RPS27A+UBE2NL complex activates TRIM15 [SIGNOR; PMID 34199813]
RPS27A+UBE2Q1 complex activates TRIM15 [SIGNOR; PMID 34199813]
RPS27A+UBE2Q2 complex activates TRIM15 [SIGNOR; PMID 34199813]
RPS27A+UBE2R2 complex activates TRIM15 [SIGNOR; PMID 34199813]
RPS27A+UBE2S complex activates TRIM15 [SIGNOR; PMID 34199813]
RPS27A+UBE2T complex activates TRIM15 [SIGNOR; PMID 34199813]
RPS27A+UBE2U complex activates TRIM15 [SIGNOR; PMID 34199813]
RPS27A+UBE2V1 complex activates TRIM15 [SIGNOR; PMID 34199813]
RPS27A+UBE2V2 complex activates TRIM15 [SIGNOR; PMID 34199813]
RPS27A+UBE2W complex activates TRIM15 [SIGNOR; PMID 34199813]
RPS27A+UBE2Z complex activates TRIM15 [SIGNOR; PMID 34199813]
UBA52+UBE2A complex activates TRIM15 [SIGNOR; PMID 34199813]
UBA52+UBE2B complex activates TRIM15 [SIGNOR; PMID 34199813]
UBA52+UBE2C complex activates TRIM15 [SIGNOR; PMID 34199813]
UBA52+UBE2D1 complex activates TRIM15 [SIGNOR; PMID 34199813]
UBA52+UBE2D2 complex activates TRIM15 [SIGNOR; PMID 34199813]
UBA52+UBE2D3 complex activates TRIM15 [SIGNOR; PMID 34199813]
UBA52+UBE2D4 complex activates TRIM15 [SIGNOR; PMID 34199813]
UBA52+UBE2E1 complex activates TRIM15 [SIGNOR; PMID 34199813]
UBA52+UBE2E2 complex activates TRIM15 [SIGNOR; PMID 34199813]
UBA52+UBE2E3 complex activates TRIM15 [SIGNOR; PMID 34199813]
UBA52+UBE2G1 complex activates TRIM15 [SIGNOR; PMID 34199813]
UBA52+UBE2G2 complex activates TRIM15 [SIGNOR; PMID 34199813]
UBA52+UBE2H complex activates TRIM15 [SIGNOR; PMID 34199813]
UBA52+UBE2I complex activates TRIM15 [SIGNOR; PMID 34199813]
UBA52+UBE2J1 complex activates TRIM15 [SIGNOR; PMID 34199813]
UBA52+UBE2J2 complex activates TRIM15 [SIGNOR; PMID 34199813]
UBA52+UBE2K complex activates TRIM15 [SIGNOR; PMID 34199813]
UBA52+UBE2L3 complex activates TRIM15 [SIGNOR; PMID 34199813]
UBA52+UBE2L5 complex activates TRIM15 [SIGNOR; PMID 34199813]
UBA52+UBE2L6 complex activates TRIM15 [SIGNOR; PMID 34199813]
UBA52+UBE2M complex activates TRIM15 [SIGNOR; PMID 34199813]
UBA52+UBE2N complex activates TRIM15 [SIGNOR; PMID 34199813]
UBA52+UBE2NL complex activates TRIM15 [SIGNOR; PMID 34199813]
UBA52+UBE2Q1 complex activates TRIM15 [SIGNOR; PMID 34199813]
UBA52+UBE2Q2 complex activates TRIM15 [SIGNOR; PMID 34199813]
UBA52+UBE2R2 complex activates TRIM15 [SIGNOR; PMID 34199813]
UBA52+UBE2S complex activates TRIM15 [SIGNOR; PMID 34199813]
UBA52+UBE2T complex activates TRIM15 [SIGNOR; PMID 34199813]
UBA52+UBE2U complex activates TRIM15 [SIGNOR; PMID 34199813]
UBA52+UBE2V1 complex activates TRIM15 [SIGNOR; PMID 34199813]
UBA52+UBE2V2 complex activates TRIM15 [SIGNOR; PMID 34199813]
UBA52+UBE2W complex activates TRIM15 [SIGNOR; PMID 34199813]
UBA52+UBE2Z complex activates TRIM15 [SIGNOR; PMID 34199813]
UBB+UBE2A complex activates TRIM15 [SIGNOR; PMID 34199813]
UBB+UBE2B complex activates TRIM15 [SIGNOR; PMID 34199813]
UBB+UBE2C complex activates TRIM15 [SIGNOR; PMID 34199813]
UBB+UBE2D1 complex activates TRIM15 [SIGNOR; PMID 34199813]
UBB+UBE2D2 complex activates TRIM15 [SIGNOR; PMID 34199813]
UBB+UBE2D3 complex activates TRIM15 [SIGNOR; PMID 34199813]
UBB+UBE2D4 complex activates TRIM15 [SIGNOR; PMID 34199813]
UBB+UBE2E1 complex activates TRIM15 [SIGNOR; PMID 34199813]
UBB+UBE2E2 complex activates TRIM15 [SIGNOR; PMID 34199813]
UBB+UBE2E3 complex activates TRIM15 [SIGNOR; PMID 34199813]
UBB+UBE2G1 complex activates TRIM15 [SIGNOR; PMID 34199813]
UBB+UBE2G2 complex activates TRIM15 [SIGNOR; PMID 34199813]
UBB+UBE2H complex activates TRIM15 [SIGNOR; PMID 34199813]
UBB+UBE2I complex activates TRIM15 [SIGNOR; PMID 34199813]
UBB+UBE2J1 complex activates TRIM15 [SIGNOR; PMID 34199813]
UBB+UBE2J2 complex activates TRIM15 [SIGNOR; PMID 34199813]
UBB+UBE2K complex activates TRIM15 [SIGNOR; PMID 34199813]
UBB+UBE2L3 complex activates TRIM15 [SIGNOR; PMID 34199813]
UBB+UBE2L5 complex activates TRIM15 [SIGNOR; PMID 34199813]
UBB+UBE2L6 complex activates TRIM15 [SIGNOR; PMID 34199813]
UBB+UBE2M complex activates TRIM15 [SIGNOR; PMID 34199813]
UBB+UBE2N complex activates TRIM15 [SIGNOR; PMID 34199813]
UBB+UBE2NL complex activates TRIM15 [SIGNOR; PMID 34199813]
UBB+UBE2Q1 complex activates TRIM15 [SIGNOR; PMID 34199813]
UBB+UBE2Q2 complex activates TRIM15 [SIGNOR; PMID 34199813]
UBB+UBE2R2 complex activates TRIM15 [SIGNOR; PMID 34199813]
UBB+UBE2S complex activates TRIM15 [SIGNOR; PMID 34199813]
UBB+UBE2T complex activates TRIM15 [SIGNOR; PMID 34199813]
UBB+UBE2U complex activates TRIM15 [SIGNOR; PMID 34199813]
UBB+UBE2V1 complex activates TRIM15 [SIGNOR; PMID 34199813]
UBB+UBE2V2 complex activates TRIM15 [SIGNOR; PMID 34199813]
UBB+UBE2W complex activates TRIM15 [SIGNOR; PMID 34199813]
UBB+UBE2Z complex activates TRIM15 [SIGNOR; PMID 34199813]
UBC+UBE2A complex activates TRIM15 [SIGNOR; PMID 34199813]
UBC+UBE2B complex activates TRIM15 [SIGNOR; PMID 34199813]
UBC+UBE2C complex activates TRIM15 [SIGNOR; PMID 34199813]
UBC+UBE2D1 complex activates TRIM15 [SIGNOR; PMID 34199813]
UBC+UBE2D2 complex activates TRIM15 [SIGNOR; PMID 34199813]
UBC+UBE2D3 complex activates TRIM15 [SIGNOR; PMID 34199813]
UBC+UBE2D4 complex activates TRIM15 [SIGNOR; PMID 34199813]
UBC+UBE2E1 complex activates TRIM15 [SIGNOR; PMID 34199813]
UBC+UBE2E2 complex activates TRIM15 [SIGNOR; PMID 34199813]
UBC+UBE2E3 complex activates TRIM15 [SIGNOR; PMID 34199813]
UBC+UBE2G1 complex activates TRIM15 [SIGNOR; PMID 34199813]
UBC+UBE2G2 complex activates TRIM15 [SIGNOR; PMID 34199813]
UBC+UBE2H complex activates TRIM15 [SIGNOR; PMID 34199813]
UBC+UBE2I complex activates TRIM15 [SIGNOR; PMID 34199813]
UBC+UBE2J1 complex activates TRIM15 [SIGNOR; PMID 34199813]
UBC+UBE2J2 complex activates TRIM15 [SIGNOR; PMID 34199813]
UBC+UBE2K complex activates TRIM15 [SIGNOR; PMID 34199813]
UBC+UBE2L3 complex activates TRIM15 [SIGNOR; PMID 34199813]
UBC+UBE2L5 complex activates TRIM15 [SIGNOR; PMID 34199813]
UBC+UBE2L6 complex activates TRIM15 [SIGNOR; PMID 34199813]
UBC+UBE2M complex activates TRIM15 [SIGNOR; PMID 34199813]
UBC+UBE2N complex activates TRIM15 [SIGNOR; PMID 34199813]
UBC+UBE2NL complex activates TRIM15 [SIGNOR; PMID 34199813]
UBC+UBE2Q1 complex activates TRIM15 [SIGNOR; PMID 34199813]
UBC+UBE2Q2 complex activates TRIM15 [SIGNOR; PMID 34199813]
UBC+UBE2R2 complex activates TRIM15 [SIGNOR; PMID 34199813]
UBC+UBE2S complex activates TRIM15 [SIGNOR; PMID 34199813]
UBC+UBE2T complex activates TRIM15 [SIGNOR; PMID 34199813]
UBC+UBE2U complex activates TRIM15 [SIGNOR; PMID 34199813]
UBC+UBE2V1 complex activates TRIM15 [SIGNOR; PMID 34199813]
UBC+UBE2V2 complex activates TRIM15 [SIGNOR; PMID 34199813]
UBC+UBE2W complex activates TRIM15 [SIGNOR; PMID 34199813]
UBC+UBE2Z complex activates TRIM15 [SIGNOR; PMID 34199813]
Binding partners, no direction known: TRIM15 [HINT, Lit-BM-17; PMID 25450970, 20211142]

Intercellular roles and location: intracellular